SLC36A4 (Homo sapiens): relations recorded in Comparative Toxicogenomics Database

SLC36A4 is affected by 17beta-hydroxy-5alpha-androstan-3-one [PMID 29581250]; 2-palmitoylglycerol [PMID 37199045]; Lactic Acid [PMID 30851411]; all-trans-retinoic acid [PMID 33167477]; aristolochic acid A [PMID 33212167]; benzo[a]pyrene [PMID 32234424]; butanal [PMID 26079696]; copper(II) sulfate [PMID 19549813]; crocidolite asbestos [PMID 29523930]; cyclosporin A [PMID 20106945]; paracetamol [PMID 22230336]; perfluorooctane-1-sulfonic acid [PMID 36864359]; potassium chromate [PMID 22714537]; tris(2-butoxyethyl) phosphate [PMID 29024780]; valproic acid [PMID 19101580, 25979313].